Text mining of the figure suggests these Mus musculus genes: Dhfr, Nox4, Mp

Caption: Nitric oxide (NO)/cGMP/PKG-I signaling pathway. In response to humoral or mechanical stimuli (e.g., Ach or shear stress), NO is synthesized in EC from L-arginine by activated form of eNOS. NO diffuses to neighboring SMC, where it activates soluble guanylate cyclase (sGC), which subsequently increases the intracellular production of cGMP from GTP. cGMP activates cGMP-dependent protein kinase I (PKG-I), which reduces intracellular Ca2+ concentration, and activates myosin light chain phosphatase (MLCP) to dephosphorylate myosin light chain (M), leading to SMC vasorelaxation. EC-derived NO can buffer ROS and prevent oxidative stress by inhibiting NOX activation in EC and SMC. It may also inhibit mitochondrial KATP channel (mitoKATP) opening, and consequently PTP opening, thus preventing the oxidative stress caused by mitochondrial ROS release.
Paper: Pathophysiology and Therapeutics of Thoracic Aortic Aneurysm in Marfan Syndrome. Keiichi Asano, et al. Biomolecules. 2022 Jan;12(1):128. PMC8773516, F3
Pathway figure: Pathophysiology and Therapeutics of Thoracic Aortic Aneurysm in Marfan Syndrome
